Pathway: coenzyme A biosynthesis
Organism: Dichelobacter nodosus (strain VCS1703A)

Class: Cofactor biosynthesis

Sub-pathway: CoA from (R)-pantothenate
Step 1 of 5: Type III pantothenate kinase, gene coaX (DNO_0542), UniProt A5EVK4, EC 2.7.1.33
  (R)-pantothenate + ATP = (R)-4'-phosphopantothenate + ADP + H(+) [RHEA:16373]
  Cofactors: NH4(+), K(+)
  Location: Cytoplasm
  Evidence for the pathway: by sequence model
Step 4 of 5: Phosphopantetheine adenylyltransferase, gene coaD (DNO_1005), UniProt A5EXY9, EC 2.7.7.3
  (R)-4'-phosphopantetheine + ATP + H(+) = 3'-dephospho-CoA + diphosphate [RHEA:19801]
  Cofactors: Mg(2+)
  Location: Cytoplasm
  Function: Reversibly transfers an adenylyl group from ATP to 4'-phosphopantetheine, yielding dephospho-CoA (dPCoA) and pyrophosphate.
  Evidence for the pathway: by sequence model
